Caption: Targeting several key enzymes or proteins (green ellipses) are potential to re-sensitize the resistant tumor cells to chemotherapeutic agents (purple font). Targets marked with green ellipses involve multiple metabolic pathways, including glutaminolysis, transport and glycolysis of glucose, pentose phosphate pathway, fatty acid oxidation, pyruvate dehydrogenation, and production of polyamine. The drugs that can be metabolically regulated are highlighted with purple font. 6PGD, 6-phosphogluconate dehydrogenase; CDDP, cisplatin; CoA, coenzyme A; CPT, carnitine palmitoyltransferase; ENO, enolase; G6PDH, glucose-6-phosphate dehydrogenase; GLS, glutaminase; GLUT1, glucose transporter protein 1; LDHA, lactate dehydrogenase A; ODC, ornithine decarboxylase; PDK, pyruvate dehydrogenase kinase.
Paper: Metabolic Reprogramming of Chemoresistant Cancer Cells and the Potential Significance of Metabolic Regulation in the Reversal of Cancer Chemoresistance. Xun Chen, et al. Metabolites. 2020 Jul;10(7):289. PMC7408410, F3
Pathway figure: Targeting several key enzymes or proteins (green ellipses) are potential to re-sensitize the resistant tumor cells to chemotherapeutic agents (purple font)
